D-Glucose 6-phosphate = D-Fructose 6-phosphate ( Fructose and Mannose metabolism )

Organism: Homo sapiens
Source: INOH (Pathway Commons 12) MI0035703

Steps:

Step 1. Isomerization
D-Fructose 6-phosphate <=> D-Glucose 6-phosphate
Takes place in: cell
Catalyst: GPI
Where:
  D-Glucose 6-phosphate = D-glucopyranose 6-phosphate

Members (1): GPI